MTNR1A
Organism: Homo sapiens
Identifier: P48039
Protein name: Melatonin receptor type 1A

Regulation collected from pathway and interaction resources:
- CALR (Calreticulin) acts on MTNR1A [CellTalkDB, Fantom5, HINT, HPRD, IntAct, Ramilowski2015, SPIKE, connectomeDB2020, iTALK; PMID 17215244, 26514267, 28298427, 17145710]
- GNAI2 (Guanine nucleotide-binding protein G(i) subunit alpha-2) acts on MTNR1A [CellTalkDB, Cellinker, Fantom5, HPRD, Ramilowski2015, SPIKE, STRING, connectomeDB2020, iTALK; PMID 10598579, 17215244, 17, 17145710]
- FLNA (Filamin-A) acts on MTNR1A [Cellinker, HPRD, Lit-BM-17, SPIKE; PMID 17215244, 26514267, 17145710]
- IRS4 (Insulin receptor substrate 4) acts on MTNR1A [Cellinker, HINT, HPRD, SPIKE; PMID 17215244, 26514267, 17145710]
- MTNR1A (Melatonin receptor type 1A) acts on MTNR1A [Cellinker, HPRD; PMID 11940583, 15266022]
- AANAT (Serotonin N-acetyltransferase) activates MTNR1A [CellTalkDB, Fantom5, HPMR, Ramilowski2015, Wang, connectomeDB2020, iTALK; PMID 12943195]
- AGT (Angiotensinogen) acts on MTNR1A [CellTalkDB, Reactome; PMID 32196115]
- ANXA1 (Annexin A1) acts on MTNR1A [CellTalkDB, Reactome; PMID 32196115]
- APLN (Apelin) acts on MTNR1A [CellTalkDB, Reactome; PMID 32196115]
- APP (Amyloid-beta precursor protein) acts on MTNR1A [CellTalkDB, Reactome; PMID 32196115]
- ASMT complex acts on MTNR1A [CellChatDB, CellPhoneDB; PMID 26484897]
- C3 (Complement C3) acts on MTNR1A [CellTalkDB, Reactome; PMID 32196115]
- C5 (Complement C5) acts on MTNR1A [CellTalkDB, Reactome; PMID 32196115]
- CCL16 (C-C motif chemokine 16) acts on MTNR1A [CellTalkDB, Reactome; PMID 32196115]
- CCL19 (C-C motif chemokine 19) acts on MTNR1A [CellTalkDB, Reactome; PMID 32196115]
- CCL20 (C-C motif chemokine 20) acts on MTNR1A [CellTalkDB, Reactome; PMID 32196115]
- CCL21 (C-C motif chemokine 21) acts on MTNR1A [CellTalkDB, Reactome; PMID 32196115]
- CCL25 (C-C motif chemokine 25) acts on MTNR1A [CellTalkDB, Reactome; PMID 32196115]
- CCL27 (C-C motif chemokine 27) acts on MTNR1A [CellTalkDB, Reactome; PMID 32196115]
- CCL28 (C-C motif chemokine 28) acts on MTNR1A [CellTalkDB, Reactome; PMID 32196115]
- CCL5 (C-C motif chemokine 5) acts on MTNR1A [CellTalkDB, Reactome; PMID 32196115]
- CORT (Cortistatin) acts on MTNR1A [CellTalkDB, Reactome; PMID 32196115]
- CXCL1 (Growth-regulated alpha protein) acts on MTNR1A [CellTalkDB, Reactome; PMID 32196115]
- CXCL10 (C-X-C motif chemokine 10) acts on MTNR1A [CellTalkDB, Reactome; PMID 32196115]
- CXCL11 (C-X-C motif chemokine 11) acts on MTNR1A [CellTalkDB, Reactome; PMID 32196115]
- CXCL12 (Stromal cell-derived factor 1) acts on MTNR1A [CellTalkDB, Reactome; PMID 32196115]
- CXCL13 (C-X-C motif chemokine 13) acts on MTNR1A [CellTalkDB, Reactome; PMID 32196115]
- CXCL16 (C-X-C motif chemokine 16) acts on MTNR1A [CellTalkDB, Reactome; PMID 32196115]
- CXCL2 (C-X-C motif chemokine 2) acts on MTNR1A [CellTalkDB, Reactome; PMID 32196115]
- CXCL3 (C-X-C motif chemokine 3) acts on MTNR1A [CellTalkDB, Reactome; PMID 32196115]
- CXCL5 (C-X-C motif chemokine 5) acts on MTNR1A [CellTalkDB, Reactome; PMID 32196115]
- CXCL6 (C-X-C motif chemokine 6) acts on MTNR1A [CellTalkDB, Reactome; PMID 32196115]
- CXCL8 (Interleukin-8) acts on MTNR1A [CellTalkDB, Reactome; PMID 32196115]
- CXCL9 (C-X-C motif chemokine 9) acts on MTNR1A [CellTalkDB, Reactome; PMID 32196115]
- GAL (Galanin peptides) acts on MTNR1A [CellTalkDB, Reactome; PMID 32196115]
- HEBP1 (Heme-binding protein 1) acts on MTNR1A [CellTalkDB, Reactome; PMID 32196115]
- INSL5 (Insulin-like peptide INSL5) acts on MTNR1A [CellTalkDB, Reactome; PMID 32196115]
- KNG1 (Kininogen-1) acts on MTNR1A [CellTalkDB, Reactome; PMID 32196115]
- NMS (Neuromedin-S) acts on MTNR1A [CellTalkDB, Reactome; PMID 32196115]
- NMU (Neuromedin-U) acts on MTNR1A [CellTalkDB, Reactome; PMID 32196115]
- NPB (Neuropeptide B) acts on MTNR1A [CellTalkDB, Reactome; PMID 32196115]
- NPW (Neuropeptide W) acts on MTNR1A [CellTalkDB, Reactome; PMID 32196115]
- NPY (Pro-neuropeptide Y) acts on MTNR1A [CellTalkDB, Reactome; PMID 32196115]
- PDYN (Proenkephalin-B) acts on MTNR1A [CellTalkDB, Reactome; PMID 32196115]
- PENK (Proenkephalin-A) acts on MTNR1A [CellTalkDB, Reactome; PMID 32196115]
- PF4 (Platelet factor 4) acts on MTNR1A [CellTalkDB, Reactome; PMID 32196115]
- PMCH (Pro-MCH) acts on MTNR1A [CellTalkDB, Reactome; PMID 32196115]
- PNOC (Prepronociceptin) acts on MTNR1A [CellTalkDB, Reactome; PMID 32196115]
- POMC (Pro-opiomelanocortin) acts on MTNR1A [CellTalkDB, Reactome; PMID 32196115]
- PPBP (Platelet basic protein) acts on MTNR1A [CellTalkDB, Reactome; PMID 32196115]
- PPY (Pancreatic polypeptide prohormone) acts on MTNR1A [CellTalkDB, Reactome; PMID 32196115]
- PYY (Peptide YY) acts on MTNR1A [CellTalkDB, Reactome; PMID 32196115]
- RLN3 (Relaxin-3) acts on MTNR1A [CellTalkDB, Reactome; PMID 32196115]
- SAA1 (Serum amyloid A-1 protein) acts on MTNR1A [CellTalkDB, Reactome; PMID 32196115]
- SST (Somatostatin) acts on MTNR1A [CellTalkDB, Reactome; PMID 32196115]
- Signalling regulators without a cited paper, each acts on MTNR1A: CCL23, MT-RNR2 [Reactome]
- 896 acts on MTNR1A [Guide2Pharma; PMID 12764576, 2991499, 9089668]
- Binding partners, no direction known: CANX [HPRD, SPIKE; PMID 17215244, 17145710]; CNP [HPRD, SPIKE; PMID 17215244, 17145710]; EEF1G [HPRD, SPIKE; PMID 17215244, 17145710]; GNB1 [HPRD, SPIKE; PMID 17215244, 17145710]; GNB4 [HINT, HPRD, SPIKE; PMID 17215244, 26514267, 17145710]; HNRNPA0 [HINT, HPRD, SPIKE; PMID 17215244, 26514267, 17145710]; HSPA5 [HPRD, SPIKE; PMID 17215244, 17145710]; LRRC59 [HINT, HPRD, SPIKE; PMID 17215244, 26514267, 17145710]; MTNR1B [HINT, HPRD; PMID 15266022, 20859254]; PDIA6 [HPRD, SPIKE; PMID 17215244, 17145710]; PGRMC1 [HPRD, SPIKE; PMID 17215244, 17145710]; RAB10 [HINT, HPRD, SPIKE; PMID 17215244, 26514267, 17145710]; RAC1 [HPRD, SPIKE; PMID 17215244, 17145710]; RAP1A [HPRD, SPIKE; PMID 17215244, 17145710]; TMEM33 [HINT, HPRD, IntAct, SPIKE; PMID 17215244, 26514267, 28298427, 17145710]; VAPB [HPRD, SPIKE; PMID 17215244, 17145710]

Intercellular roles and location: adhesion, cell adhesion, cell surface, cell surface ligand, extracellular, intracellular, plasma membrane, plasma membrane transmembrane, receptor, transmembrane